Buspirone
Mus musculus, Comparative Toxicogenomics Database, MeSH D002065

Interactions in context:
- CNR1 affects the susceptibility to Buspirone (PMID 15081793)
- S100B results in decreased susceptibility to Buspirone (PMID 12888777)

Effects on cell and tissue processes:
- Buspirone results in decreased behavioral response to ethanol (PMID 24584330)
